Ubiquinone biosynthesis methyltransferase COQ5, mitochondrial (gene COQ5, UniProt Q0P5A2, BMDBP00405)

Organism: Bos taurus
Type: enzyme
EC: 2.1.1.201
General function: Coenzyme transport and metabolism
Specific function: Methyltransferase required for the conversion of 2-polyprenyl-6-methoxy-1,4-benzoquinol (DDMQH2) to 2-polyprenyl-3-methyl-6-methoxy-1,4-benzoquinol (DMQH2).

Pathways
Cofactor biosynthesis; Ubiquinone Biosynthesis (SMP0087215)

Associated metabolites
S-Adenosylhomocysteine; S-Adenosylmethionine; 2-Hexaprenyl-6-methoxy-1,4-benzoquinone; 2-Octaprenyl-3-methyl-6-methoxy-1,4-benzoquinol